MNXR200860: reaction in the MetaNetX namespace

Reaction: reduced [NADPH--hemoprotein reductase] (MNXM1090405) + O2 (MNXM735438) + primary fluorescent chlorophyll catabolite (MNXM736881) = oxidized [NADPH--hemoprotein reductase] (MNXM1090406) + primary fluorescent dioxobilin-type chlorophyll catabolite (MNXM1128994) + formate (MNXM39)
Not balanced or not checked.

The same reaction in each source database:
- Rhea 67172: primary fluorescent chlorophyll catabolite + reduced [NADPH--hemoprotein reductase] + O2 = primary fluorescent dioxobilin-type chlorophyll catabolite + formate + oxidized [NADPH--hemoprotein reductase] + 2 H(+)
